Curated chemical-gene interactions, Comparative Toxicogenomics Database
Organism: Drosophila melanogaster

The compound affects the activity of protein:
- Rdl (PMID 10952672)

The compound binds to protein:
- Rdl (PMID 10952672)

Interactions in context:
- the compound inhibits the reaction [gamma-Aminobutyric Acid results in increased activity of RDL protein] (PMID 9014156, 9257933)

Compound: 3,3-bis(trifluoromethyl)bicyclo(2.2.1)heptane-2,2-dicarbonitrile (MeSH C098123)
